Caption: a The strain WEA expressed AeBAS, AeCYP716A354, and AeCYP716A355 and overexpressed the MVA and early sterol-pathway genes tHMG1, ERG20, ERG9, and ERG1. Diagram showing the echinocystic acid-type triterpenoid biosynthetic pathway. b LC–MS analysis of metabolites from strains engineered for pentacyclic triterpene saponin production derived from β-amyrin and oleanolic acid. Extracted ion chromatograms using m/z values (±0.5) and different numbers to represent saponins with various aralosides, oleanolic acid (m/z 455, 2), echinocystic acid (m/z 471, 3), hederagenin (m/z 471, 4), 16-OH-hederagenin (m/z 487, 5), oleanolic acid 28-O-glucopyranosyl ester (m/z 617, 6), calenduloside E (m/z 631, 7), zingibroside R1 (m/z 793, 8), chikusetsusaponin IVa (m/z 793, 9), echinocystic acid 28-O-glucopyranosyl ester (m/z 633, 11), 3-O-glucuronopyranoside echinocystic acid (m/z 647, 12), echinocystic acid 28-O-glucopyranosyl-3-O-glucuronopyranoside (m/z 809, 14), and echinocystic acid 3-O-glucuronopyranoside-6 → 1-glucoside (m/z 809, 13).
Paper: Deletion and tandem duplications of biosynthetic genes drive the diversity of triterpenoids in Aralia elata. Yu Wang, et al. Nat Commun. 2022;13:2224. PMC9038795, F6
Pathway figure: De novo biosynthesis of oleanane-type pentacyclic triterpenes in yeast
